A KEGG ortholog group

## Pathways
  Base excision repair (map03410)

## Functional classification
  KEGG Orthology (KO) > Brite Hierarchies > Protein families: genetic information processing > DNA repair and recombination proteins
  Enzymes > 3. Hydrolases > 3.1  Acting on ester bonds > 3.1.11  Exodeoxyribonucleases producing 5'-phosphomonoesters > 3.1.11.2  this ortholog
  DNA repair and recombination proteins > Prokaryotic type > SSBR (single strand breaks repair) > BER (base exicision repair) > AP endonucleases

This ortholog is exodeoxyribonuclease III.
KEGG ortholog K01142
Symbol: xthA, xth
EC: 3.1.11.2

## Genes in model organisms
  Arabidopsis thaliana (thale cress): ARP
  Escherichia coli K-12 MG1655: xthA
  Bacillus subtilis subsp. subtilis 168: exoAA
  Oryza sativa japonica (Japanese rice): 4327960, 4327961
  Mycobacterium tuberculosis H37Rv: xthA
  Pseudomonas aeruginosa PAO1: xthA, PA4172, crc
  Synechocystis sp. PCC 6803: xthA

## Cross-references
  COG: COG0708
  GO: 0008311

## References
  Centore RC et al. XthA (Exonuclease III) regulates loading of RecA onto DNA substrates in log phase Escherichia coli cells. Mol Microbiol 67:88-101 (2008) doi:10.1111/j.1365-2958.2007.06026.x
  Georg J et al. The Methanothermobacter thermautotrophicus ExoIII homologue Mth212 is a DNA uridine endonuclease. Nucleic Acids Res 34:5325-36 (2006) doi:10.1093/nar/gkl604
